MNXR183891: tRNA dimethylallyltransferase

Reaction: diphosphate + N-6-isopentyl adenosine-37 tRNA = dimethylallyl diphosphate + adenine1408 in 16S rRNA
Mass and charge balanced.
Compounds:
- diphosphate (MNXM11; chebi:33019), HO7P2, charge -3, SMILES [H]OP(=O)([O-])OP(=O)([O-])[O-]
- N-6-isopentyl adenosine-37 tRNA (MNXM577147; seedM:cpd27554), C15H19N5O10P2*2, charge -2, SMILES [*]OP(=O)([O-])OC[C@H]1O[C@@H](N2C=NC3=C(NCC=C(C)C)N=CN=C32)[C@H](O)[C@@H]1OP(=O)([O-])O[*]
- dimethylallyl diphosphate (MNXM132; chebi:57623), C5H9O7P2, charge -3, SMILES CC(C)=CCOP(=O)([O-])OP(=O)([O-])[O-]
- adenine1408 in 16S rRNA (MNXM14028; metacycM:16S-rRNA-adenine1408), C10H11N5O10P2*2, charge -2, SMILES [*]OP(=O)([O-])OC[C@H]1O[C@@H](N2C=NC3=C(N)N=CN=C32)[C@H](O)[C@@H]1OP(=O)([O-])O[*]
EC numbers: 2.5.1.75 (tRNA dimethylallyltransferase)

The same reaction in each source database:
- ModelSEED rxn41166: DMAPP + 16S-rRNA-adenine1408 = PPi + H+ + N-6-isopentyl adenosine-37 tRNA
